Transferred to 1.14.15.17
EC 1.14.12.20
Class: Oxidoreductases > Acting on paired donors, with incorporation or reduction of molecular oxygen > With NADH or NADPH as one donor, and incorporation of two atoms of oxygen into the other donor

[Comment]
Transferred entry: pheophorbide a oxygenase. Now classified as EC 1.14.15.17, pheophorbide a oxygenase.

[History]
EC 1.14.12.20 created 2007, deleted 2016
